MNXR162231: Phospholipase D (14:0/14:0) (phosphatidylethanolamine)

Reaction: H(+) + Phosphatidylethanolamine (ditetradecanoyl, n-C14:0) + H2O = ethanolamine + dimyristoyl phosphatidic acid
Mass and charge balanced.

The same reaction in each source database:
- BiGG PLDPE_MYRS_MYRS_c (Phospholipase D (14:0/14:0) (phosphatidylethanolamine)): Ethanolamine + H+ + 1,2-ditetradecanoyl-sn-glycerol 3-phosphate = H2O H2O + Phosphatidylethanolamine (ditetradecanoyl, n-C14:0)
